Utilization of Transcriptome, Small RNA, and Degradome Sequencing to Provide Insights Into Drought Stress and Rewatering Treatment in Medicago ruthenica
Utilization of Transcriptome, Small RNA, and Degradome Sequencing to Provide Insights Into Drought Stress and Rewatering Treatment in Medicago ruthenica. Rui Shi, et al. Front Plant Sci. 2021;12:675903. PMC8369265, F5

The network plot for the miRNAs and their targets associated with ko04016 (MAPK signaling pathway – plant) pathways, ko04075 (plant hormone signal transduction), and ko04626 (plant–pathogen interaction).

Automatic matches of the figure's words to Homo sapiens gene names (unchecked): PRB1
